Betaine biosynthesis via choline pathway in Beta vulgaris (Sugar beet)

Class: Amine and polyamine biosynthesis

Sub-pathway: betaine aldehyde from choline (monooxygenase route)
Step 1 of 1: Choline monooxygenase, chloroplastic, gene CMO, UniProt O22553, EC 1.14.15.7
  choline + 2 reduced [2Fe-2S]-[ferredoxin] + O2 + 2 H(+) = betaine aldehyde hydrate + 2 oxidized [2Fe-2S]-[ferredoxin] + H2O [RHEA:17769]
  Cofactors: [2Fe-2S] cluster, Fe cation, Mg(2+)
  Location: Plastid, chloroplast stroma
  Function: Catalyzes the first step of the osmoprotectant glycine betaine synthesis.

Sub-pathway: betaine from betaine aldehyde
Step 1 of 1: Betaine aldehyde dehydrogenase, chloroplastic, UniProt P28237, EC 1.2.1.8
  betaine aldehyde + NAD(+) + H2O = glycine betaine + NADH + 2 H(+) [RHEA:15305]
  Location: Plastid, chloroplast
